MNXR114371: reaction in the MetaNetX namespace

Reaction: terpentetriene = terpentecin
Not balanced or not checked.
Compounds:
- terpentetriene (MNXM4838; chebi:50302), C20H32, charge 0, SMILES C=CC(=C)CC[C@]1(C)[C@H](C)CC[C@]2(C)C(C)=CCC[C@@H]12
- terpentecin (MNXM740779; chebi:50301), C20H28O6, charge 0, SMILES CC1=CCC[C@@H]2[C@]1(C)C(=O)[C@H](O)[C@@H](C)[C@@]2(C)C[C@@H](O)[C@]1(C(=O)C=O)CO1

The same reaction in each source database:
- KEGG R11069: Terpentetriene <=> Terpentecin
